1-(1-dimethylaminomethyl-5-methoxybenzocyclobutan-1-yl)cyclohexanol
Rattus norvegicus, Comparative Toxicogenomics Database, MeSH C432168

1-(1-dimethylaminomethyl-5-methoxybenzocyclobutan-1-yl)cyclohexanol results in increased expression of mRNA:
- Arc (PMID 15838995)

1-(1-dimethylaminomethyl-5-methoxybenzocyclobutan-1-yl)cyclohexanol results in increased expression of protein:
- Arc (PMID 15087240)
